Ecdysterone
Daphnia magna, Comparative Toxicogenomics Database, MeSH D004441

Ecdysterone results in decreased expression of mRNA:
- ECR, VTG2 (PMID 21216345)

Ecdysterone results in increased expression of mRNA:
- ECR, USP (PMID 15449346)

Interactions in context:
- Ecdysterone binds to and results in increased activity of ECR protein (PMID 21673327)
- pyriproxyfen inhibits the reaction [Ecdysterone results in increased expression of ECR mRNA] (PMID 15449346)
- [tributyltin co-treated with Ecdysterone] results in increased activity of [USP protein binds to ECR protein] (PMID 21673327)
- tributyltin promotes the reaction [Ecdysterone results in increased expression of ECR mRNA] (PMID 21673327)
- pyriproxyfen inhibits the reaction [Ecdysterone results in increased expression of USP mRNA] (PMID 15449346)

Effects on cell and tissue processes:
- Ecdysterone results in increased lipid biosynthetic process (PMID 26747981)
